MNXR110880: N,N-dihydroxy-L-tyrosine carboxy-lyase

Reaction: CO2 (MNXM13) + (E)-4-hydroxyphenylacetaldehyde oxime (MNXM725973) + H2O (WATER) = H(+) (MNXM1) + N,N-dihydroxy-L-tyrosine (MNXM2136)
Mass and charge balanced.
Compounds:
- CO2 (MNXM13; chebi:16526), CO2, charge 0, SMILES O=C=O
- (E)-4-hydroxyphenylacetaldehyde oxime (MNXM725973; chebi:15666), C8H9NO2, charge 0, SMILES O/N=C/CC1=CC=C(O)C=C1
- H2O (WATER; mnx:WATER), H2O, charge 0, SMILES [H]O[H]
- H(+) (MNXM1; mnx:PROTON), H, charge 1, SMILES [H+]
- N,N-dihydroxy-L-tyrosine (MNXM2136; chebi:57270), C9H10NO5, charge -1, SMILES O=C([O-])[C@H](CC1=CC=C(O)C=C1)N(O)O
EC numbers: 1.14.14.36 (tyrosine N-monooxygenase)

The same reaction in each source database:
- KEGG R07190: N,N-Dihydroxy-L-tyrosine <=> (E)-4-Hydroxyphenylacetaldehyde oxime + CO2 + H2O
- MetaCyc RXN-7749 (N,N-dihydroxy-L-tyrosine carboxy-lyase; CYP79A1; L-tyrosine,NADPH:oxygen oxidoreductase (N-hydroxylating); tyrosine N-hydroxylase): N,N-dihydroxy-L-tyrosine + H+ => (E)-(4-hydroxyphenyl)acetaldehyde oxime + CO2 + H2O
- Rhea 23044: N,N-dihydroxy-L-tyrosine + H(+) = (E)-4-hydroxyphenylacetaldehyde oxime + CO2 + H2O
- ModelSEED rxn46615 (CYP79A1): H+ + N,N-Dihydroxy-L-tyrosine = H2O + CO2 + (E)-4-Hydroxyphenylacetaldehyde-oxime
